Clomiphene
Oncorhynchus mykiss, Comparative Toxicogenomics Database, MeSH D002996

Interactions in context:
- Clomiphene binds to and results in decreased activity of ESR1 protein (PMID 18348622)
